MNXR108516: latia-luciferin,hydrogen-donor:oxygen oxidoreductase (demethylating)

Reaction: Reduced acceptor (MNXM1102419) + Latia luciferin (MNXM4650) + 2 O2 (MNXM735438) = CO2 (MNXM13) + hn (MNXM162292) + formate (MNXM39) + oxidized Latia luciferin (MNXM4763) + Acceptor (MNXM8975) + H2O (WATER)
Not balanced or not checked.
EC numbers: 1.14.99.21 (Latia-luciferin monooxygenase (demethylating))

The same reaction in each source database:
- KEGG R03907 (latia-luciferin,hydrogen-donor:oxygen oxidoreductase (demethylating)): Latia luciferin + Reduced acceptor + 2 Oxygen <=> Oxidized Latia luciferin + hn + Formate + Acceptor + CO2 + H2O
